Candidate Homo sapiens genes, from OCR of the figure and alias matching: CA1, GAL, HT

Caption: Biosynthesis of galactolipids in the chloroplast envelope membranes in Arabidopsis. The three enzyme systems are represented. The main pathway is mediated by MGD1 and DGD1 which provide the bulk of galactolipids for all chloroplast membranes in normal growth conditions. MGD2/3 and DGD2 are activated in response to Pi deprivation, and SFR2 is activated in response to a freezing stress. Flux of galactolipids between IEM and OEM are facilitated by PA-mediated contacts with N-DGD1 (as proposed by ). The MGD1-MGDG association in the IEM forms a HII platform that allows the transit of galactolipids to newly synthesized thylakoids through a non-lamellar/non-vesicular process (as proposed by ). This process might involve other cellular partners such as the IM30/VIPP1 protein (). Can MGD1, inserted in a locally non-lamellar microdomain, have access on one side or the other side of the IEM, or even both, has yet to be determined.
Paper: Do Galactolipid Synthases Play a Key Role in the Biogenesis of Chloroplast Membranes of Higher Plants?. Joana Rocha, et al. Front Plant Sci. 2018;9:126. PMC5809773, F2
Pathway figure: Biosynthesis of galactolipids in the chloroplast envelope membranes in Arabidopsis
